Relations of Homo sapiens RDUR in Comparative Toxicogenomics Database, through Pathway Commons

RDUR is affected by Lactic Acid [PMID 30851411]; benzo[a]pyrene [PMID 27901495]; bisphenol A [PMID 31601247].